A human signalling or metabolic network element (an asterisk marks a variant)

## Definition
US3 -| IRF3

## Steps
1. US3 inhibits IRF3.

## Perturbants
* K19439 (US3)  US3; Simplexvirus serine/threonine-protein kinase US3

## Genes
* IRF3; interferon regulatory factor 3 (GeneID 3661)

This network is HSV US3 to IRF3 signaling pathway.
KEGG network element N00568, Homo sapiens
Type: Pathogen

## Network maps
* RLR signaling (nt06519)
* Herpes simplex virus 1 (HSV-1) (nt06168)

## Pathways
* Herpes simplex virus 1 infection (hsa05168)

## Diseases
* Herpes simplex virus infection (H00365)

## References
* Su C et al. Evasion of host antiviral innate immunity by HSV-1, an update. Virol J 13:38 (2016) doi:10.1186/s12985-016-0495-5
* Wang S et al. Herpes simplex virus 1 serine/threonine kinase US3 hyperphosphorylates IRF3 and inhibits beta interferon production. J Virol 87:12814-27 (2013) doi:10.1128/JVI.02355-13
